glutamate synthase

Organism: Escherichia coli K-12

Subunits:
Glutamate synthase [NADPH] large chain (gltB, UniProt P09831), EC 1.4.1.13. Involved in catalytic activity. 2 L-glutamate + NADP(+) = L-glutamine + 2- oxoglutarate + NADPH.
Glutamate synthase [NADPH] small chain (gltD, UniProt P09832), EC 1.4.1.13. Involved in iron-sulfur cluster binding. 2 L-glutamate + NADP(+) = L-glutamine + 2- oxoglutarate + NADPH.

Reactions catalysed:
2 L-Glutamic acid + NADP => L-Glutamine + NADPH + Hydrogen Ion + Oxoglutaric acid
L-Glutamine + Oxoglutaric acid + NADPH + Hydrogen Ion => 2 L-Glutamic acid + NADP